Cell Envelope Biosynthesis in Lactococcus lactis subsp. cremoris MG1363
Subsystem of iNF517, a genome-scale metabolic model of Lactococcus lactis subsp. cremoris MG1363. It holds 4 reactions and 4 genes.

reaction | equation | compartment | EC | gene rule | PMID
Glucose 1 phosphate thymidylyltransferase | DTTP + D-Glucose 1-phosphate + H+ -> DTDPglucose + Diphosphate | cytosol | - | LLMG_RS01090 | -
DTDPglucose 4 6 dehydratase | DTDPglucose -> DTDP-4-dehydro-6-deoxy-D-glucose + H2O | cytosol | - | LLMG_RS01105 | -
DTDP-4-dehydrorhamnose 3,5-epimerase | DTDP-4-dehydro-6-deoxy-D-glucose <-> DTDP-4-dehydro-6-deoxy-L-mannose | cytosol | 5.1.3.13 | LLMG_RS01095 | -
UDPgalactopyranose mutase | UDPgalactose -> UDP-D-galacto-1,4-furanose | cytosol | 5.4.99.9 | LLMG_RS01180 | -

Genes: LLMG_RS01090, LLMG_RS01095, LLMG_RS01105, LLMG_RS01180